MNXR131275: deoxyadenosine kinase

Reaction: (2R,3S,4S,5R)-2-(6-amino-2-fluoro-9-purinyl)-5-(hydroxymethyl)oxolane-3,4-diol (MNXM11592) + H(+) (MNXM1) + ATP (MNXM3) = fludarabine phosphate (MNXM167739) + ADP (MNXM40333)
Mass and charge balanced.
Compounds:
- (2R,3S,4S,5R)-2-(6-amino-2-fluoro-9-purinyl)-5-(hydroxymethyl)oxolane-3,4-diol (MNXM11592; chebi:94701), C10H12FN5O4, charge 0, SMILES NC1=NC(F)=NC2=C1N=CN2[C@@H]1O[C@H](CO)[C@@H](O)[C@@H]1O
- H(+) (MNXM1; mnx:PROTON), H, charge 1, SMILES [H+]
- ATP (MNXM3; chebi:30616), C10H12N5O13P3, charge -4, SMILES NC1=NC=NC2=C1N=CN2[C@@H]1O[C@H](COP(=O)([O-])OP(=O)([O-])OP(=O)([O-])[O-])[C@@H](O)[C@H]1O
- fludarabine phosphate (MNXM167739; chebi:63599), C10H13FN5O7P, charge 0, SMILES NC1=NC(F)=NC2=C1N=CN2[C@@H]1O[C@H](COP(=O)(O)O)[C@@H](O)[C@@H]1O
- ADP (MNXM40333; chebi:456216), C10H12N5O10P2, charge -3, SMILES NC1=NC=NC2=C1N=CN2[C@@H]1O[C@H](COP(=O)([O-])OP(=O)([O-])[O-])[C@@H](O)[C@H]1O
EC numbers: 2.7.1.76 (deoxyadenosine kinase)

The same reaction in each source database:
- SABIO-RK 12382: ATP + Fludarabine = ADP + Fludarabine phosphate
